Peptidase T (gene PEPT, UniProt B9EAD7, HMDBP14583); also called Aminotripeptidase, Tripeptide aminopeptidase, Tripeptidase

Organism: Macrococcoides caseolyticum JCSC5402
EC: 3.4.11.4
Specific function: Cleaves the N-terminal amino acid of tripeptides.
Domains: Peptidase_M20 (PF01546), M20_dimer (PF07687)

Associated metabolites
Tripeptide

Gene Ontology
Biological process: peptide catabolic process
Cellular component: cytoplasm
Molecular function: metallopeptidase activity; zinc ion binding; tripeptide aminopeptidase activity

References
PMID 19074389